Organism: Pseudomonas aeruginosa PAO1
Source: PAMDB

## Proteins
succinylglutamate desuccinylase (aruE, PA0901); Arginine N-succinyltransferase (astA, PA0897); N-succinylarginine dihydrolase (astB, PA0899); arginine/ornithine succinyltransferase AI subunit (aruF, PA0896); Acetylornithine/succinyldiaminopimelate aminotransferase (argD, PA0895); N-succinylglutamate 5-semialdehyde dehydrogenase (astD, PA0898)

## Metabolites
Hydrogen ion; Water; NADH; NAD+; coenzyme A; Ammonium; Carbon dioxide; succinate; succinyl-CoA; alpha-Ketoglutarate; L-glutamate; N2-succinylglutamate; L-arginine; N2-succinyl-L-ornithine; N2-succinyl-L-arginine; N2-succinyl-L-glutamate 5-semialdehyde

Pathway: L-arginine degradation II (AST pathway) (AST-PWY)